# mmu-miR-3059-5p

Organism: Mus musculus
Source: miRTarBase
Content: experimentally tested microRNA to target interactions; genes are those of the organism named

Weak evidence from HITS-CLIP, PMID 21258322 (36):
Colec12, Rbm14, Intu, Hmmr, Alox8, Agap1, Lars2, Rpgrip1, Pigyl, Nat14, Dusp18, Terf2ip, Acnat1, Rbfox2, Emx2, Tfcp2l1, Herpud2, Ackr4, Slc7a14, St3gal2, Mlph, Zbtb10, Apod, Xrcc2, 2900026A02Rik,
Bkgd, Maoa, Gng2, Dcaf12l2, Cln8, Man2a2, Tifab, Elavl3, Crx, Rtp4, 1810030O07Rik

Weak evidence from HITS-CLIP, PMID 23142080 (4):
- Anks1b (ankyrin repeat and sterile alpha motif domain containing 1B)
- Ccrl2 (C-C motif chemokine receptor-like 2)
- Ski (ski proto-oncogene)
- Arsj (arylsulfatase J)

Weak evidence from HITS-CLIP, PMID 23597149 (3):
Gcm1, Fam107a, Tanc2

Weak evidence from HITS-CLIP, PMID 25083871 (6):
Atg16l1, Elmod2, Fzd1, Lrrc14b, Mansc1, Rft1
